Men1: innate immunity interactions
Curated in InnateDB. Organism: Mus musculus.

- Men1 interacts with Iqgap1 (physical association). anti bait coimmunoprecipitation, insulin secreting cell, insulinoma cell, PMID 19079338